NbdA NO-induced biofilm dispersion locus A (nbdA, PA3311)

Organism: Pseudomonas aeruginosa PAO1
Location: Cytoplasmic Membrane
General function: cellular response to nitric oxide
Specific function: cyclic-guanylate-specific phosphodiesterase activity, cyclic-guanylate-specific phosphodiesterase activity